N(7)-methylguanine-tRNA biosynthesis in Escherichia coli O6:K15:H31 (strain 536 / UPEC)

Class: tRNA modification

Member: tRNA (guanine-N(7)-)-methyltransferase, gene trmB (ECP_2954), UniProt Q0TDP1, EC 2.1.1.33
  guanosine(46) in tRNA + S-adenosyl-L-methionine = N(7)-methylguanosine(46) in tRNA + S-adenosyl-L-homocysteine [RHEA:42708]
  Function: Catalyzes the formation of N(7)-methylguanine at position 46 (m7G46) in tRNA.
  Evidence for the pathway: by sequence model
